# myelin associated glycoprotein
KEGG ortholog K06771
Symbol: MAG, GMA, SIGLEC4

## Pathways
- Cell adhesion molecules (map04514)
- IgSF CAM signaling (map04517)

## Diseases
- Hereditary spastic paraplegia (H00266)

## Functional classification
- KEGG Orthology (KO) > Brite Hierarchies > Protein families: signaling and cellular processes > Cell adhesion molecules
- KEGG Orthology (KO) > Brite Hierarchies > Protein families: signaling and cellular processes > Lectins
- Cell adhesion molecules > Immunoglobulin superfamily > SIGLEC family
- Lectins > I-type lectins (Siglecs)

## Genes in model organisms
- Homo sapiens (human): MAG
- Mus musculus (house mouse): Mag
- Rattus norvegicus (rat): Mag
- Danio rerio (zebrafish): mag

## References
- Fujita N et al. cDNA cloning of mouse myelin-associated glycoprotein: a novel alternative splicing pattern. Biochem Biophys Res Commun 165:1162-9 (1989) PMID:2482022
- Schachner M and Bartsch U. Multiple functions of the myelin-associated glycoprotein MAG (siglec-4a) in formation and maintenance of myelin.
